MIR449A (microRNA 449a)
Signalling relations curated in SPIKE. Organism: Homo sapiens.

- Downstream: MIR449A inhibits (-) CCN5. Luciferase activity assay [Iliopoulos 2009, PMID 19351815]
- Downstream: MIR449A inhibits (-) E2F5 [Redshaw 2008, PMID 19056356]
- Downstream: MIR449A inhibits (-) CDK6 by mrna stability [Wan 2011, PMID 21741842] [ 0, PMID 18607543]
- Downstream: MIR449A inhibits (-) CDC25A by mrna stability [Yang 2009, PMID 19833767] [Wan 2011, PMID 21741842] [Wang 2009, PMID 19826040]